Arachidonic Acid
organism not stated, Comparative Toxicogenomics Database, MeSH D016718

Arachidonic Acid results in increased activity of protein:
- SIRT6 (PMID 31822559)
- TRPV4 (PMID 22187434)

Interactions in context:
- ALOX5 protein affects the metabolism of Arachidonic Acid (PMID 22613217)
- ALOX5 protein results in increased metabolism of Arachidonic Acid (PMID 18951527)
- [Diamide co-treated with Calcimycin co-treated with Arachidonic Acid] results in increased activity of ALOX5 protein (PMID 11698504)
- [Hydrogen Peroxide co-treated with Calcimycin co-treated with Arachidonic Acid] results in increased activity of ALOX5 protein (PMID 11698504)
- [oxophenylarsine co-treated with Calcimycin co-treated with Arachidonic Acid] results in increased activity of ALOX5 protein (PMID 11698504)
- [Potassium Chloride co-treated with Calcimycin co-treated with Arachidonic Acid] results in increased activity of ALOX5 protein (PMID 11698504)
- SB 203580 inhibits the reaction [[Hydrogen Peroxide co-treated with Calcimycin co-treated with Arachidonic Acid] results in increased activity of ALOX5 protein] (PMID 11698504)
- SB 203580 inhibits the reaction [[Sodium Chloride co-treated with Calcimycin co-treated with Arachidonic Acid] results in increased activity of ALOX5 protein] (PMID 11698504)
- [sodium arsenite co-treated with Calcimycin co-treated with Arachidonic Acid] results in increased activity of ALOX5 protein (PMID 11698504)
- [Sodium Chloride co-treated with Calcimycin co-treated with Arachidonic Acid] results in increased activity of ALOX5 protein (PMID 11698504)
- [Sorbitol co-treated with Arachidonic Acid] results in increased activity of ALOX5 protein (PMID 11698504)
- [Sorbitol co-treated with Calcimycin co-treated with Arachidonic Acid] results in increased activity of ALOX5 protein (PMID 11698504)
- Thapsigargin promotes the reaction [[Sorbitol co-treated with Arachidonic Acid] results in increased activity of ALOX5 protein] (PMID 11698504)
- [TNF protein co-treated with Calcimycin co-treated with Arachidonic Acid] results in increased activity of ALOX5 protein (PMID 11698504)
- [Vanadates co-treated with Calcimycin co-treated with Arachidonic Acid] results in increased activity of ALOX5 protein (PMID 11698504)
- CYP1A1 protein results in increased metabolism of Arachidonic Acid (PMID 22230337)
- CYP1A2 protein results in increased metabolism of Arachidonic Acid (PMID 22230337)
- CYP1B1 protein results in increased metabolism of Arachidonic Acid (PMID 22230337)
- [CYP2C8 protein modified form co-treated with FDX1 protein co-treated with FDXR protein] results in increased metabolism of Arachidonic Acid (PMID 25160618)
- CYP2C8 protein modified form results in increased metabolism of Arachidonic Acid (PMID 25160618)
- GSK3B protein mutant form results in decreased susceptibility to [Arachidonic Acid co-treated with Iron] (PMID 19620254)
- HMOX1 protein results in decreased metabolism of Arachidonic Acid (PMID 16316349)
- Cysteine inhibits the reaction [[MB protein co-treated with Hydrogen Peroxide] results in increased oxidation of Arachidonic Acid] (PMID 3199797)
- Glutathione inhibits the reaction [[MB protein co-treated with Hydrogen Peroxide] results in increased oxidation of Arachidonic Acid] (PMID 3199797)
- [MB protein co-treated with Hydrogen Peroxide] results in increased oxidation of Arachidonic Acid (PMID 3199797)
- Tiopronin inhibits the reaction [[MB protein co-treated with Hydrogen Peroxide] results in increased oxidation of Arachidonic Acid] (PMID 3199797)
- PLA2G4A protein results in increased abundance of Arachidonic Acid (PMID 24120545)
- Aspirin affects the reaction [[PTGS1 protein results in increased metabolism of Arachidonic Acid] which results in increased chemical synthesis of Prostaglandin H2] (PMID 12545150)
- Aspirin inhibits the reaction [[PTGS1 protein SNP results in increased metabolism of Arachidonic Acid] which results in increased chemical synthesis of Prostaglandin H2] (PMID 12545150)
- PTGS1 protein affects the metabolism of Arachidonic Acid (PMID 12902868)
- PTGS1 protein results in increased metabolism of Arachidonic Acid (PMID 12545150, 9266823)
- [PTGS1 protein results in increased metabolism of Arachidonic Acid] which results in increased chemical synthesis of Prostaglandin H2 (PMID 12545150)
- PTGS1 protein results in increased oxidation of Arachidonic Acid (PMID 25920575)
- PTGS1 protein SNP results in increased metabolism of Arachidonic Acid (PMID 12545150)
- [PTGS1 protein SNP results in increased metabolism of Arachidonic Acid] which results in increased chemical synthesis of Prostaglandin H2 (PMID 12545150)
- PTGS2 protein affects the metabolism of Arachidonic Acid (PMID 12902868, 22613217)
- PTGS2 protein results in increased metabolism of Arachidonic Acid (PMID 21857970, 21916491, 9266823)
- [PTGS2 protein results in increased metabolism of Arachidonic Acid] which results in increased chemical synthesis of 11-hydroxy-5,8,12,14-eicosatetraenoic acid (PMID 21916491)
- PTGS2 protein results in increased oxidation of Arachidonic Acid (PMID 20840853)
- Arachidonic Acid affects the reaction [8-anilino-1-naphthalenesulfonic acid binds to TTR protein] (PMID 22859314)

Effects on cell and tissue processes:
- Arachidonic Acid results in increased platelet aggregation, in Blood Platelets (PMID 29278277)
- Disintegrins inhibits the reaction [Arachidonic Acid results in increased platelet aggregation], in Blood Platelets (PMID 29278277)
- [Diamide co-treated with Ionophores co-treated with Arachidonic Acid] affects positive regulation of stress-activated MAPK cascade, in B-Lymphocytes, Cell Line (PMID 11698504)
- [Hydrogen Peroxide co-treated with Ionophores co-treated with Arachidonic Acid] affects positive regulation of stress-activated MAPK cascade, in B-Lymphocytes, Cell Line (PMID 11698504)
- [sodium arsenite co-treated with Ionophores co-treated with Arachidonic Acid] affects positive regulation of stress-activated MAPK cascade, in B-Lymphocytes, Cell Line (PMID 11698504)
- [Sodium Chloride co-treated with Ionophores co-treated with Arachidonic Acid] affects positive regulation of stress-activated MAPK cascade, in B-Lymphocytes, Cell Line (PMID 11698504)
- [Sorbitol co-treated with Ionophores co-treated with Arachidonic Acid] affects positive regulation of stress-activated MAPK cascade, in B-Lymphocytes, Cell Line (PMID 11698504)
